Organism: Toxoplasma gondii (strain ATCC 50853 / GT1)

Sub-pathway: phosphatidylethanolamine from CDP-diacylglycerol
Step 2 of 2: Phosphatidylserine decarboxylase proenzyme 1, mitochondrial, gene PSD1mt, UniProt Q1PCQ8, EC 4.1.1.65
  a 1,2-diacyl-sn-glycero-3-phospho-L-serine + H(+) = a 1,2-diacyl-sn-glycero-3-phosphoethanolamine + CO2 [RHEA:20828] PMID:24429285
  Cofactors: pyruvate
  Location: [Phosphatidylserine decarboxylase 1 beta chain]: Mitochondrion. Mitochondrion inner membrane; Single-pass membrane protein; Intermembrane side. [Phosphatidylserine decarboxylase 1 alpha chain]: Mitochondrion. Mitochondrion inner membrane; Peripheral membrane protein; Intermembrane side
  Function: Catalyzes the formation of phosphatidylethanolamine (PtdEtn) from phosphatidylserine (PtdSer). Plays a central role in phospholipid metabolism and in the interorganelle trafficking of phosphatidylserine.
  Evidence for the pathway: by sequence model
Step 2 of 2: Phosphatidylserine decarboxylase 2 proenzyme, gene PSD1pv, UniProt F6N7K6, EC 4.1.1.65
  a 1,2-diacyl-sn-glycero-3-phospho-L-serine + H(+) = a 1,2-diacyl-sn-glycero-3-phosphoethanolamine + CO2 [RHEA:20828] PMID:22563079
  Cofactors: pyruvate
  Location: Parasitophorous vacuole. Cytoplasmic vesicle, secretory vesicle
  Evidence for the pathway: by similarity

Pathway: phosphatidylethanolamine biosynthesis (phospholipid metabolism) in Toxoplasma gondii (strain ATCC 50853 / GT1).
